Relations of Homo sapiens IGLC3 in Comparative Toxicogenomics Database, through Pathway Commons

IGLC3 is affected by 3,3',5,5'-tetrabromobisphenol A [PMID 31675489]; Delta(9)-tetrahydrocannabinol [PMID 32103029]; bisphenol A [PMID 31675489].